# KCNA5
Organism: Homo sapiens
Identifier: P22460
Protein name: Potassium voltage-gated channel subfamily A member 5

Regulation collected from pathway and interaction resources:
- PRKCA (Protein kinase C alpha type) acts on KCNA5 [PhosphoSite, iPTMnet; PMID 16466689, 33676894]
- PRKAA1 (5'-AMP-activated protein kinase catalytic subunit alpha-1) inhibits KCNA5 [PhosphoSite, SIGNOR; PMID 30279167]
- PRKAA1+PRKAA2+PRKAB1+PRKAB2+PRKAG1+PRKAG2+PRKAG3 complex inhibits KCNA5 [SIGNOR; PMID 30279167]
- SRC (Proto-oncogene tyrosine-protein kinase Src) acts on KCNA5 [BioGRID, HPRD, PhosphoPoint; PMID 8953041]
- CREB1 (Cyclic AMP-responsive element-binding protein 1) induces transcription of KCNA5 [ExTRI, NTNU.Curated; PMID 23517696]
- hsa-miR-3188 targets the mRNA of KCNA5 [miRTarBase; PMID 33533580]
- Phosphorylation at Thr15 by PRKCA [PhosphoSite]
- Phosphorylation at Ser559 by PRKAA1 [PhosphoSite, SIGNOR; PMID 30279167]; PRKAG2 [SIGNOR; PMID 30279167]; PRKAG1 [SIGNOR; PMID 30279167]; PRKAG3 [SIGNOR; PMID 30279167]; PRKAB1 [SIGNOR; PMID 30279167]; PRKAB2 [SIGNOR; PMID 30279167]; PRKAA2 [SIGNOR; PMID 30279167]
- Phosphorylation at Ser592 by PRKAA1 [PhosphoSite, SIGNOR; PMID 30279167]; PRKAG2 [PhosphoSite, SIGNOR; PMID 30279167]; PRKAG1 [PhosphoSite, SIGNOR; PMID 30279167]; PRKAG3 [PhosphoSite, SIGNOR; PMID 30279167]; PRKAB1 [PhosphoSite, SIGNOR; PMID 30279167]; PRKAB2 [PhosphoSite, SIGNOR; PMID 30279167]; PRKAA2 [PhosphoSite, SIGNOR; PMID 30279167]
- Binding partners, no direction known: ACTN2 [DOMINO, HINT, HPRD, IntAct, Lit-BM-17, SPIKE; PMID 11389904, 10812072, 12860415, 16713569]; DLG1 [BioGRID, HPRD, Lit-BM-17; PMID 12970345, 16466689, 24550280]; DLG4 [HPRD, Lit-BM-17; PMID 12435606, 12860415, 16466689]; KCNA2 [BioGRID, HPRD; PMID 12815189]

Intercellular roles and location: intracellular, ion channel, peripheral, plasma membrane, transmembrane, transporter